Pathway figure: Cellular and Molecular Mechanisms Involved in Hematopoietic Stem Cell Aging as a Clinical Prospect
Paper: Cellular and Molecular Mechanisms Involved in Hematopoietic Stem Cell Aging as a Clinical Prospect. Soheila Montazersaheb, et al. Oxid Med Cell Longev. 2022;2022:2713483. PMC8993567, F4
Automatic matches of the figure's words to Homo sapiens gene names (unchecked): CD74, CD47, ANXA7, XAB2, AP3B1, SOX17, EGR1, ARHGEF12, CD38, CD28, TSC2, RHEB, TXNIP, IL1B, CD160, CD86, MTOR, ROS1, CD27, CD37, CD48, CD52, CD79B, CD63
Automatic matches of the figure's words to Mus musculus gene names (unchecked): Cd74, Cd47, Anxa7, Xab2, Ap3b1, Selp, Sox17, Egr1, Arhgef12, Cd38, Cd28, Tsc2, Rheb, Txnip, tor, Cd160, Cd86, Mtor, Ros1, Cd27, Cd37, Cd48, Cd52, Cd79b, Cd63

Caption: Functional alterations and HSC aging mechanisms. Aging affects HSC functions, including decreasing self-renewal ability and myeloid/platelet-biased differentiation and impairing implantation ability. The intrinsic mechanisms are illustrated at the gene level, signaling pathway level, and epigenetic level.
